MNXR171546: reaction in the MetaNetX namespace

Reaction: a 1-acyl-sn-glycero-3-phosphocholine (MNXM1108002) = a 1-acyl-sn-glycero-2,3-cyclic phosphate (MNXM32700) + choline (MNXM90)
Not balanced or not checked.
Compounds:
- a 1-acyl-sn-glycero-3-phosphocholine (MNXM1108002; chebi:58168), C9H19NO7P*, charge 0, SMILES [*]C(=O)OC[C@@H](O)COP(=O)([O-])OCC[N+](C)(C)C
- a 1-acyl-sn-glycero-2,3-cyclic phosphate (MNXM32700; chebi:143947), C4H5O6P*, charge -1, SMILES [*]C(=O)OC[C@@H]1COP(=O)([O-])O1
- choline (MNXM90; chebi:15354), C5H14NO, charge 1, SMILES C[N+](C)(C)CCO

The same reaction in each source database:
- Rhea 60700: a 1-acyl-sn-glycero-3-phosphocholine = a 1-acyl-sn-glycero-2,3-cyclic phosphate + choline
